MNXR160591: Poly 3 hydroxyalkanoate depolymerase C40

Reaction: C40 Medium chain length aliphatic Polyhydroxyalcanoate (MNXM1092044) + H2O (WATER) = Pre existent Polyhydroxyalkanoate granule (MNXM1092425) + (R)-3-hydroxybutanoate (MNXM1104965)
Not balanced or not checked.
Compounds:
- C40 Medium chain length aliphatic Polyhydroxyalcanoate (MNXM1092044; biggM:C40aPHA)
- H2O (WATER; mnx:WATER), H2O, charge 0, SMILES [H]O[H]
- Pre existent Polyhydroxyalkanoate granule (MNXM1092425; biggM:PHAg)
- (R)-3-hydroxybutanoate (MNXM1104965; chebi:10983), C4H7O3, charge -1, SMILES C[C@@H](O)CC(=O)[O-]

The same reaction in each source database:
- BiGG PHADPC40 (Poly 3 hydroxyalkanoate depolymerase C40): H+ + (R)-3-Hydroxybutanoate + Pre existent Polyhydroxyalkanoate granule = H2O H2O + C40 Medium chain length aliphatic Polyhydroxyalcanoate
